SynGO synapse annotation of APP
Organism: Homo sapiens
Type: Gene Ontology causal activity model
Rationale: APP has been ascribed many processes. This paper performs cell specific knockouts to identify a role for APP as a synaptic organizer molecule. In a reduced system utilizing the recombinant HEK cell expression of APP and neuronal co-culture the work shows the recruitment of APP and synaptic markers into juxtaposition (Figure 6 and 7) to mechanistically explain deficits in synapse formation.. Experimental description: Dissociated neurons are of mouse species: "Briefly, primary hippocampal cultures were prepared from postnatal day 0 (P0) of C57BL/6J mice" From material and methods. The human full length APP (695 form) ...........were described by Wang et al (2007).

Annotated activities:
1. activity of APP [PMID 19726636]
   part of: regulation of presynapse assembly (occurs in hippocampal formation) [PMID 19726636]

Gene products: APP